Cryaa (MGI:MGI:88515)
GO-CAM causal activity model. Organism: Mus musculus.

Annotated activities:
- Cryaa acts causally upstream of or within apoptotic process involved in morphogenesis [genetic interaction: PMID 16439475]
- Cryaa acts causally upstream of or within lens morphogenesis in camera-type eye [mutant phenotype: PMID 16799046]
- Cryaa acts causally upstream of or within response to hypoxia [mutant phenotype: PMID 18191123]
- Cryaa acts causally upstream of or within positive regulation of protein phosphorylation [mutant phenotype: PMID 18056999]
- Cryaa acts causally upstream of or within positive regulation of cell growth [mutant phenotype: PMID 9813033]
- Cryaa acts causally upstream of or within apoptotic process [mutant phenotype: PMID 18056999]
- Cryaa acts causally upstream of or within mitochondrion organization [mutant phenotype: PMID 16799046]
- Cryaa acts causally upstream of or within actin filament organization [mutant phenotype: PMID 16799046]
- Cryaa acts causally upstream of or within lens fiber cell morphogenesis [mutant phenotype: PMID 16799046]
- Cryaa acts causally upstream of or within response to hydrogen peroxide [mutant phenotype: PMID 17438522]
- Cryaa acts causally upstream of or within lens development in camera-type eye [mutant phenotype: PMID 16439475]
- Cryaa acts causally upstream of or within obsolete negative regulation of cysteine-type endopeptidase activity [genetic interaction: PMID 16439475]
- Cryaa acts causally upstream of or within tubulin complex assembly [mutant phenotype: PMID 16675842]
- Cryaa acts causally upstream of or within embryonic camera-type eye morphogenesis [mutant phenotype: PMID 18056999]
- Cryaa acts causally upstream of or within camera-type eye development [genetic interaction: PMID 12546709]
- Cryaa acts causally upstream of or within response to UV-A [mutant phenotype: PMID 9813033]
- Cryaa acts causally upstream of or within microtubule-based process [mutant phenotype: PMID 12584250]
- Cryaa acts causally upstream of or within negative regulation of gene expression [mutant phenotype: PMID 17893660]
- Cryaa acts causally upstream of or within negative regulation of apoptotic process [mutant phenotype: PMID 18191123]
- Cryaa has protein binding; input Casp6 [physical interaction: PMID 16439475]
- Cryaa has protein binding; input Grifin [physical interaction: PMID 19296714]
- Cryaa has protein binding; input Cryab [physical interaction: PMID 18056999]
- Cryaa has structural constituent of eye lens [author statement supported by traceable reference: PMID 12546709]
Other statements:
- Cryaa (located in cytoplasm) [direct assay: PMID 12584250]